Inhibition GABAA receptor
Key event 2039, AOP-Wiki

Level of organisation: Molecular
Downstream events: Increase, Cell membrane depolarization

Part of:
- Calcium overload in dopaminergic neurons of the substantia nigra leading to parkinsonian motor deficits (AOP 464, as molecular initiating event)